Regulon: AP2 regulon
Species: Arabidopsis thaliana
Database: AGRIS AtRegNet
Regulator gene: AT4G36920, Integrase-type DNA-binding superfamily protein

Activated targets (91):
- AT1G02070, zinc ion-binding protein: direct, Yant et al.
- CER1 (AT1G02205), Fatty acid hydroxylase superfamily: direct, Yant et al.
- AT1G03710, Cystatin/monellin superfamily protein: direct, Yant et al.
- AT1G11050, Protein kinase superfamily protein: direct, Yant et al.
- AT1G11730, Galactosyltransferase family protein: direct, Yant et al.
- RAV1 (AT1G13260), uncharacterized protein: direct, Yant et al.
- FLP (AT1G14350), Duplicated homeodomain-like superfamily protein: direct, Yant et al.
- AT1G19330, histone deacetylase complex subunit: direct, Yant et al.
- JMT (AT1G19640), jasmonic acid carboxyl methyltransferase: direct, Yant et al.
- ZFP7 (AT1G24625), zinc finger protein 7: direct, Yant et al.
- STZ (AT1G27730), salt tolerance zinc finger: direct, Yant et al.
- AT1G29270, transcription factor bHLH35-like protein: direct, Yant et al.
- AT1G34750, Protein phosphatase 2C family protein: direct, Yant et al.
- PUM9 (AT1G35730), pumilio 9: direct, Yant et al.
- TPPD (AT1G35910), Haloacid dehalogenase-like hydrolase (HAD) superfamily protein: direct, Yant et al.
- AT1G49230, RING/U-box superfamily protein: direct, Yant et al.
- AT1G50290, uncharacterized protein: direct, Yant et al.
- RGL1 (AT1G66350), RGA-like 1: direct, Yant et al.
- PDCB4 (AT1G69295), plasmodesmata callose-binding protein 4: direct, Yant et al.
- TAA1 (AT1G70560), uncharacterized protein: direct, Yant et al.
- PUM23 (AT1G72320), pumilio 23: direct, Yant et al.
- AT1G72500, inter alpha-trypsin inhibitor, heavy chain-like protein: direct, Yant et al.
- PIN1 (AT1G73590), Auxin efflux carrier family protein: direct, Yant et al.
- SARD1 (AT1G73805), Calmodulin binding protein-like protein: direct, Yant et al.
- AGL44 (AT2G14210), AGAMOUS-like 44: direct, Yant et al.
- AT2G15320, Leucine-rich repeat (LRR) family protein: direct, Yant et al.
- MEE3 (AT2G21650), Homeodomain-like superfamily protein: direct, Yant et al.
- PLAT2 (AT2G22170), Lipase/lipooxygenase, PLAT/LH2 family protein: direct, Yant et al.
- GRF1 (AT2G22840), general regulatory factor 1: direct, Yant et al.
- PYL2 (AT2G26040), PYR1-like 2: direct, Yant et al.
- RAP2.7 (AT2G28550), uncharacterized protein: direct, Yant et al.
- CYS2 (AT2G31980), PHYTOCYSTATIN 2: direct, Yant et al.
- AT2G35820, ureidoglycolate hydrolase: direct, Yant et al.
- AT2G38970, Zinc finger (C3HC4-type RING finger) family protein: direct, Yant et al.
- AT2G40130, Double Clp-N motif-containing P-loop nucleoside triphosphate hydrolases superfamily protein: direct, Yant et al.
- AT2G40435, transcription factor SCREAM-like protein: direct, Yant et al.
- ZFP8 (AT2G41940), zinc finger protein 8: direct, Yant et al.
- AT2G41990, late embryogenesis abundant protein: direct, Yant et al.
- RLP29 (AT2G42800), receptor like protein 29: direct, Yant et al.
- SHP2 (AT2G42830), K-box region and MADS-box transcription factor family protein: direct, Yant et al.
- PAR1 (AT2G42870), phy rapidly regulated 1: direct, Yant et al.
- AT2G43620, Chitinase family protein: direct, Yant et al.
- TCP9 (AT2G45680), TCP family transcription factor: direct, Yant et al.
- ARF11 (AT2G46530), auxin response factor 11: direct, Yant et al.
- REF4 (AT2G48110), reduced epidermal fluorescence 4: direct, Yant et al.
- DAN1 (AT3G04620), Alba DNA/RNA-binding protein: direct, Yant et al.
- NF-YA2 (AT3G05690), nuclear factor Y, subunit A2: direct, Yant et al.
- AT3G07450, Bifunctional inhibitor/lipid-transfer protein/seed storage 2S albumin superfamily protein: direct, Yant et al.
- SYP121 (AT3G11820), syntaxin of plants 121: direct, Yant et al.
- AT3G12320, uncharacterized protein: direct, Yant et al.
- AT3G16650, Transducin/WD40 repeat-like superfamily protein: direct, Yant et al.
- AT3G19370, filament-like protein (DUF869): direct, Yant et al.
- CLE27 (AT3G25905), CLAVATA3/ESR-RELATED 27: direct, Yant et al.
- AT3G27770, plant/protein: direct, Yant et al.
- SZF1 (AT3G55980), salt-inducible zinc finger 1: direct, Yant et al.
- SHP1 (AT3G58780), K-box region and MADS-box transcription factor family protein: direct, Yant et al.
- ANL2 (AT4G00730), Homeobox-leucine zipper family protein / lipid-binding START domain-containing protein: direct, Yant et al.
- GBF2 (AT4G01120), G-box binding factor 2: direct, Yant et al.
- WRKY22 (AT4G01250), WRKY family transcription factor: direct, Yant et al.
- AT4G04630, senescence regulator (Protein of unknown function, DUF584): direct, Yant et al.
- EXO (AT4G08950), Phosphate-responsive 1 family protein: direct, Yant et al.
- XTH15 (AT4G14130), xyloglucan endotransglucosylase/hydrolase 15: direct, Yant et al.
- AT4G16490, ARM repeat superfamily protein: direct, Yant et al.
- AT4G16770, 2-oxoglutarate (2OG) and Fe(II)-dependent oxygenase superfamily protein: direct, Yant et al.
- AT4G17670, senescence-associated family protein (DUF581): direct, Yant et al.
- AG (AT4G18960), K-box region and MADS-box transcription factor family protein: direct, Yant et al.
- AT4G19240, uncharacterized protein: direct, Yant et al.
- GA20OX1 (AT4G25420), 2-oxoglutarate (2OG) and Fe(II)-dependent oxygenase superfamily protein: direct, Yant et al.
- DREB1A (AT4G25480), dehydration response element B1A: direct, Yant et al.
- SHV3 (AT4G26690), PLC-like phosphodiesterase family protein: direct, Yant et al.
- RIC7 (AT4G28560), PAK-box/P21-Rho-binding family protein: direct, Yant et al.
- OZF2 (AT4G29190), Zinc finger C-x8-C-x5-C-x3-H type family protein: direct, Yant et al.
- AT4G30490, AFG1-like ATPase family protein: direct, Yant et al.
- ABCG22 (AT5G06530), ABC-2 type transporter family protein: direct, Yant et al.
- AT5G07030, Eukaryotic aspartyl protease family protein: direct, Yant et al.
- AILP1 (AT5G19140), aluminum induced protein with YGL and LRDR motifs: direct, Yant et al.
- AT5G24710, Transducin/WD40 repeat-like superfamily protein: direct, Yant et al.
- AT5G43680, uncharacterized protein: direct, Yant et al.
- RL2 (AT5G45160), Root hair defective 3 GTP-binding protein (RHD3): direct, Yant et al.
- RWA1 (AT5G46340), O-acetyltransferase family protein: direct, Yant et al.
- AT5G49120, DUF581 family protein, putative (DUF581): direct, Yant et al.
- BXL1 (AT5G49360), beta-xylosidase 1: direct, Yant et al.
- BBX29 (AT5G54470), B-box type zinc finger family protein: direct, Yant et al.
- AT5G58900, Homeodomain-like transcriptional regulator: direct, Yant et al.
- ARF2 (AT5G62000), auxin response factor 2: direct, Yant et al.
- AT5G64220, Calmodulin-binding transcription activator protein with CG-1 and Ankyrin domain: direct, Yant et al.
- AT5G64640, Plant invertase/pectin methylesterase inhibitor superfamily: direct, Yant et al.
- AT5G64870, SPFH/Band 7/PHB domain-containing membrane-associated protein family: direct, Yant et al.
- HEC1 (AT5G67060), basic helix-loop-helix (bHLH) DNA-binding superfamily protein: direct, Yant et al.
- TOE3 (AT5G67180), target of early activation tagged (EAT) 3: direct, Yant et al.
- N/A: direct

Repressed targets (74):
- AT1G02190, Fatty acid hydroxylase superfamily: direct, Yant et al.
- SDD1 (AT1G04110), Subtilase family protein: direct, Yant et al.
- UGT71C3 (AT1G07260), UDP-glucosyl transferase 71C3: direct, Yant et al.
- PHYA (AT1G09570), phytochrome A: direct, Yant et al.
- AT1G12080, Vacuolar calcium-binding protein-like protein: direct, Yant et al.
- PKS2 (AT1G14280), phytochrome kinase substrate 2: direct, Yant et al.
- SHN1 (AT1G15360), Integrase-type DNA-binding superfamily protein: direct, Yant et al.
- AT1G19650, Sec14p-like phosphatidylinositol transfer family protein: direct, Yant et al.
- PATL2 (AT1G22530), PATELLIN 2: direct, Yant et al.
- AT1G23390, Kelch repeat-containing F-box family protein: direct, Yant et al.
- ABCG13 (AT1G51460), ABC-2 type transporter family protein: direct, Yant et al.
- SPA4 (AT1G53090), SPA1-related 4: direct, Yant et al.
- SPL4 (AT1G53160), squamosa promoter binding protein-like 4: direct, Yant et al.
- DRP4B (AT1G60540), miscRNA: direct, Yant et al.
- RPL3B (AT1G61580), R-protein L3 B: direct, Yant et al.
- AT1G64380, Integrase-type DNA-binding superfamily protein: direct, Yant et al.
- AT1G68710, ATPase E1-E2 type family protein / haloacid dehalogenase-like hydrolase family protein: direct, Yant et al.
- EXPA1 (AT1G69530), expansin A1: direct, Yant et al.
- MYBL2 (AT1G71030), MYB-like 2: direct, Yant et al.
- HIPP20 (AT1G71050), Heavy metal transport/detoxification superfamily protein: direct, Yant et al.
- AT1G75580, SAUR-like auxin-responsive protein family: direct, Yant et al.
- AT1G75880, SGNH hydrolase-type esterase superfamily protein: direct, Yant et al.
- LUP2 (AT1G78960), lupeol synthase 2: direct, Yant et al.
- HP6 (AT1G80100), histidine phosphotransfer protein 6: direct, Yant et al.
- AT2G16760, Calcium-dependent phosphotriesterase superfamily protein: direct, Yant et al.
- PERK4 (AT2G18470), roline-rich extensin-like receptor kinase 4: direct, Yant et al.
- HB21 (AT2G18550), homeobox protein 21: direct, Yant et al.
- AT2G25150, HXXXD-type acyl-transferase family protein: direct, Yant et al.
- AT2G26520, uncharacterized protein: direct, Yant et al.
- RD20 (AT2G33380), Caleosin-related family protein: direct, Yant et al.
- PHT4;2 (AT2G38060), phosphate transporter 4;2: direct, Yant et al.
- GPAT6 (AT2G38110), glycerol-3-phosphate acyltransferase 6: direct, Yant et al.
- WRKY23 (AT2G47260), WRKY DNA-binding protein 23: direct, Yant et al.
- AT3G06750, hydroxyproline-rich glycoprotein family protein: direct, Yant et al.
- DRT100 (AT3G12610), Leucine-rich repeat (LRR) family protein: direct, Yant et al.
- RGS1 (AT3G26090), REGULATOR OF G-PROTEIN SIGNALING 1: direct, Yant et al.
- AFP3 (AT3G29575), ABI five binding protein 3: direct, Yant et al.
- AT3G43960, Cysteine proteinases superfamily protein: direct, Yant et al.
- LOX2 (AT3G45140), lipoxygenase 2: direct, Yant et al.
- PHOT1 (AT3G45780), phototropin 1: direct, Yant et al.
- AT3G47680, DNA binding protein: direct, Yant et al.
- AT3G50270, HXXXD-type acyl-transferase family protein: direct, Yant et al.
- IDD2 (AT3G50700), indeterminate(ID)-domain 2: direct, Yant et al.
- AT3G52480, uncharacterized protein: direct, Yant et al.
- AGF2 (AT3G55560), AT-hook protein of GA feedback 2: direct, Yant et al.
- AT3G55710, UDP-Glycosyltransferase superfamily protein: direct, Yant et al.
- AT3G60690, SAUR-like auxin-responsive protein family: direct, Yant et al.
- AT3G63460, transducin family protein / WD-40 repeat family protein: direct, Yant et al.
- AT4G02540, Cysteine/Histidine-rich C1 domain family protein: direct, Yant et al.
- DFL2 (AT4G03400), Auxin-responsive GH3 family protein: direct, Yant et al.
- AT4G13210, Pectin lyase-like superfamily protein: direct, Yant et al.
- PCAP1 (AT4G20260), plasma-membrane associated cation-binding protein 1: direct, Yant et al.
- AT4G21870, HSP20-like chaperones superfamily protein: direct, Yant et al.
- AT4G24050, NAD(P)-binding Rossmann-fold superfamily protein: direct, Yant et al.
- CER2 (AT4G24510), HXXXD-type acyl-transferase family protein: direct, Yant et al.
- AT4G25170, Uncharacterized conserved protein (UCP012943): direct, Yant et al.
- AT4G27240, zinc finger (C2H2 type) family protein: direct, Yant et al.
- RRTF1 (AT4G34410), redox responsive transcription factor 1: direct, Yant et al.
- BLH2 (AT4G36870), BEL1-like homeodomain 2: direct, Yant et al.
- AP2 (AT4G36920), Integrase-type DNA-binding superfamily protein: direct
- LBD39 (AT4G37540), LOB domain-containing protein 39: direct, Yant et al.
- FER1 (AT5G01600), ferretin 1: direct, Yant et al.
- AT5G02890, HXXXD-type acyl-transferase family protein: direct, Yant et al.
- AT5G04020, calmodulin binding protein: direct, Yant et al.
- UGT76C2 (AT5G05860), UDP-glucosyl transferase 76C2: direct, Yant et al.
- AT5G13400, Major facilitator superfamily protein: direct, Yant et al.
- AGL15 (AT5G13790), AGAMOUS-like 15: direct, Yant et al.
- AT5G14550, Core-2/I-branching beta-1,6-N-acetylglucosaminyltransferase family protein: direct, Yant et al.
- MYB16 (AT5G15310), myb domain protein 16: direct, Yant et al.
- DIN10 (AT5G20250), Raffinose synthase family protein: direct, Yant et al.
- AT5G44680, DNA glycosylase superfamily protein: direct, Yant et al.
- AT5G60400, uncharacterized protein: direct, Yant et al.
- AT5G61590, Integrase-type DNA-binding superfamily protein: direct, Yant et al.
- AT5G62360, Plant invertase/pectin methylesterase inhibitor superfamily protein: direct, Yant et al.

Targets with both effects (1):
- AGL20 (AT2G45660), AGAMOUS-like 20: direct, Yant et al.

Targets with no stated sign (2):
- AT4G28370, RING/U-box superfamily protein: direct, Taylor-Teeples et al. 2014, PMID 25533953
- IRX3 (AT5G17420), Cellulose synthase family protein: direct, Taylor-Teeples et al. 2014, PMID 25533953
